KEGG pathway: Pantothenate and CoA biosynthesis

32 reactions in ModelSEED biochemistry, ordered through shared intermediates.

1. rxn00003 | pyruvate:pyruvate acetaldehydetransferase (decarboxylating) | 2 Pyruvate + H+ => CO2 + ALCTT | EC 2.2.1.6
2. rxn02186 | 2,3-Dihydroxy-3-methylbutanoate:NADP+ oxidoreductase (isomerizing) | NADPH + H+ + ALCTT <=> NADP + 2,3-Dihydroxy-isovalerate | EC 1.1.1.86; dG'0 -6.4 +/- 0.3 kcal/mol (eQuilibrator)
3. rxn00898 | 2,3-Dihydroxy-3-methylbutanoate hydro-lyase | 2,3-Dihydroxy-isovalerate => H2O + 3-Methyl-2-oxobutanoate | EC 4.2.1.9; dG'0 -6.8 +/- 0.4 kcal/mol (eQuilibrator)
4. rxn00912 | 5,10-Methylenetetrahydrofolate:3-methyl-2-oxobutanoate hydroxymethyltransferase | H2O + 3-Methyl-2-oxobutanoate + 5-10-Methylenetetrahydrofolate <=> Tetrahydrofolate + 2-Dehydropantoate | EC 2.1.2.11
5. rxn01790 | (R)-Pantoate:NADP+ 2-oxidoreductase | NADP + Pantoate <=> NADPH + H+ + 2-Dehydropantoate | EC 1.1.1.169; dG'0 3.9 +/- 0.0 kcal/mol (openTECR)
6. rxn00346 | L-aspartate 1-carboxy-lyase (beta-alanine-forming) | L-Aspartate + H+ => CO2 + beta-Alanine | EC 4.1.1.11, 4.1.1.15; dG'0 -3.1 +/- 0.9 kcal/mol (Group contribution)
7. rxn01791 | (R)-Pantoate:beta-alanine ligase (AMP-forming) | ATP + beta-Alanine + Pantoate <=> PPi + AMP + H+ + PAN | EC 6.3.2.1; dG'0 -10.1 +/- 0.3 kcal/mol (eQuilibrator)
8. rxn01792 | Pantothenate amidohydrolase | H2O + PAN <=> beta-Alanine + Pantoate | EC 3.5.1.22; dG'0 1.6 +/- 0.2 kcal/mol (openTECR)
9. rxn01789 | R02471 | NAD + Pantoate <=> NADH + H+ + (R)-4-Dehydropantoate | EC 1.1.1.106; dG'0 5.7 +/- 0.6 kcal/mol (eQuilibrator)
10. rxn02289 | (R)-4-dehydropantoate:NAD+ 4-oxidoreductase | H2O + NAD + (R)-4-Dehydropantoate => NADH + 2 H+ + (R)-3,3-Dimethylmalate | EC 1.2.1.33; dG'0 -8.9 +/- 0.4 kcal/mol (eQuilibrator)
11. rxn00900 | (R)-3,3-Dimethylmalate:NAD+ oxidoreductase (decarboxylating) | NAD + (R)-3,3-Dimethylmalate <=> NADH + CO2 + 3-Methyl-2-oxobutanoate | EC 1.1.1.84
12. rxn00903 | L-Valine:2-oxoglutarate aminotransferase | 2-Oxoglutarate + L-Valine <=> L-Glutamate + 3-Methyl-2-oxobutanoate | EC 2.6.1.42, 2.6.1.6
13. rxn00719 | 5,6-Dihydrouracil:NAD+ oxidoreductase | NAD + Hydrouracil <=> NADH + H+ + Uracil | EC 1.3.1.1
14. rxn00720 | 5,6-Dihydrouracil:NADP+ oxidoreductase | NADP + Hydrouracil <=> NADPH + H+ + Uracil | EC 1.3.1.2
15. rxn01626 | 5,6-Dihydrouracil amidohydrolase | H2O + Hydrouracil <=> H+ + 3-Ureidopropanoate | EC 3.5.2.2; dG'0 -2.5 +/- 0.5 kcal/mol (openTECR)
16. rxn00654 | N-Carbamoyl-beta-alanine amidohydrolase | H2O + 2 H+ + 3-Ureidopropanoate => CO2 + NH3 + beta-Alanine | EC 3.5.1.6
17. rxn16218 | (R)-4-phosphopantoate:beta-alanine ligase (AMP-forming) | ATP + beta-Alanine + (R)-4-Phosphopantoate <=> PPi + AMP + H+ + 4-phosphopantothenate | EC 6.3.2.36
18. rxn09177 | (R)-4'-Phosphopantothenate:L-cysteine ligase | CTP + L-Cysteine + 4-phosphopantothenate => PPi + CMP + H+ + (R)-4'-Phosphopantothenoyl-L-cysteine | EC 6.3.2.5
19. rxn02341 | N-[(R)-4'-Phosphopantothenoyl]-L-cysteine carboxy-lyase | H+ + (R)-4'-Phosphopantothenoyl-L-cysteine => CO2 + Phosphopantetheine | EC 4.1.1.36
20. rxn02175 | ATP:pantetheine-4'-phosphate adenylyltransferase | ATP + H+ + Phosphopantetheine <=> PPi + Dephospho-CoA | EC 2.7.7.3
21. rxn00100 | ATP:dephospho-CoA 3'-phosphotransferase | ATP + Dephospho-CoA <=> ADP + CoA + H+ | EC 2.7.1.24; dG'0 -0.3 +/- 0.0 kcal/mol (openTECR)
22. rxn02129 | N-((R)-Pantothenoyl)-L-cysteine carboxy-lyase | H+ + N-Pantothenoylcysteine => CO2 + Pantetheine | EC 4.1.1.30
23. rxn02128 | ATP:pantothenate 4'-phosphotransferase | ATP + Pantetheine <=> ADP + H+ + Phosphopantetheine | EC 2.7.1.33, 2.7.1.34; dG'0 -4.0 +/- 0.3 kcal/mol (eQuilibrator)
24. rxn03047 | ATP:pantothenate 4'-phosphotransferase | ATP + N-Pantothenoylcysteine <=> ADP + H+ + (R)-4'-Phosphopantothenoyl-L-cysteine | EC 2.7.1.33; dG'0 -4.7 +/- 0.3 kcal/mol (eQuilibrator)
25. rxn06022 | [Acyl-carrier-protein] 4'-pantetheine-phosphohydrolase | H2O + ACP <=> 2 H+ + Phosphopantetheine + apo-ACP | EC 3.1.4.14
26. rxn06023 | CoA:apo-[acyl-carrier-protein] pantetheinephosphotransferase | CoA + apo-ACP <=> Adenosine 3-5-bisphosphate + ACP | EC 2.7.8.-, 2.7.8.7
27. rxn02130 | (R)-pantetheine amidohydrolase | H2O + Pantetheine <=> PAN + Cysteamine | EC 3.5.1.92
28. rxn11582 | R03927 | PAN + 2 AH2 <=> H2O + Pantol + 2 A
29. rxn02176 | Dephospho-CoA nucleotidohydrolase | H2O + Dephospho-CoA => AMP + 2 H+ + Phosphopantetheine | EC 3.6.1.9
30. rxn12510 | ATP:pantothenate 4'-phosphotransferase | ATP + PAN <=> ADP + H+ + 4-phosphopantothenate | EC 2.7.1.33
31. rxn12512 | (R)-4'-Phosphopantothenate:L-cysteine ligase | ATP + L-Cysteine + 4-phosphopantothenate => PPi + AMP + H+ + (R)-4'-Phosphopantothenoyl-L-cysteine | EC 6.3.2.5, 6.3.2.51
32. rxn16217 | ATP:(R)-pantoate 4-phosphotransferase | ATP + Pantoate <=> ADP + H+ + (R)-4-Phosphopantoate | EC 2.7.1.169; dG'0 -4.6 +/- 0.7 kcal/mol (eQuilibrator)